Reaction: a [methyl-Co(III) dimethylamine-specific corrinoid protein] + coenzyme M = H(+) + methyl-coenzyme M + a [Co(I) dimethylamine-specific corrinoid protein]
Mass and charge balanced.

The same reaction in each source database:
- MetaCyc: a [methyl-Co(III) dimethylamine-specific corrinoid protein] + coenzyme M => methyl-CoM + a [Co(I) dimethylamine-specific corrinoid protein] + H+
- ModelSEED: CoM + Methylated-MtbC-Proteins = H+ + Methyl CoM + MtbC-Proteins

Names: RXN-8101.c; [methyl-Co(III) methylamine-specific corrinoid protein]:coenzyme M methyltransferase
EC numbers: 2.1.1.247 ([methyl-Co(III) methylamine-specific corrinoid protein]:coenzyme M methyltransferase)
Source identifiers: MetaCyc RXN-8101, ModelSEED rxn24611
MetaNetX MNXR122142
